MNXR158637: Enoyl Coenzyme A Hydratase

Reaction: (2E)-Tridecenoyl Coenzyme A (MNXM744517) + H2O (WATER) = 3-Hydroxytridecanoyl Coenzyme A (MNXM744545)
Mass and charge balanced.

The same reaction in each source database:
- BiGG HMR_3187 (Enoyl Coenzyme A Hydratase): 3-Hydroxytridecanoyl Coenzyme A = H2O H2O + (2E)-Tridecenoyl Coenzyme A
